Type: complex
Organism: Homo sapiens

Targets:
- [this complex] increases the expression of CCND1. PMID 20219869
- [this complex] up-regulates Fibrosis (phenotype) (indirect). PMID 24168260
- [this complex] up-regulates Immune_response (phenotype) (indirect). PMID 12692549
- [this complex] up-regulates Inflammation (phenotype) (indirect). PMID 25309941, PMID 24168260, PMID 20457564
- [this complex] up-regulates Interferon_Production (phenotype) (indirect). PMID 20610653
- [this complex] up-regulates M1_polarization (phenotype) (indirect). PMID 30060484
- [this complex] increases the expression of PTGS2 (indirect). PMID 17705188
- [this complex] up-regulates Proliferation (phenotype) (indirect). PMID 22021368, PMID 11359934
- [this complex] up-regulates Survival (phenotype) (indirect). PMID 14585074
- [this complex] increases the expression of TP53 (indirect). PMID 15044535
- [this complex] down-regulates Apoptosis (phenotype) (indirect). PMID 22021368
- [this complex] down-regulates Cell_death (phenotype) (indirect). PMID 22021368
- [this complex] down-regulates MYOD1. PMID 20219869
- [this complex] up-regulates CITED1 by binding. PMID 9660950
- [this complex] up-regulates EGR1 by binding. PMID 10671503
- [this complex] up-regulates JUN by binding. PMID 18174238
- [this complex] up-regulates SP1 by binding. PMID 10671503
- [this complex] down-regulates MAP3K8 by binding. PMID 22435554
- [this complex] increases the expression of ABCB1 by transcriptional regulation (indirect). PMID 19763573
- [this complex] increases the expression of B2M by transcriptional regulation (indirect). PMID 12480693
- [this complex] increases the expression of BGN by transcriptional regulation (indirect). PMID 15536164
- [this complex] increases the expression of BIRC2 by transcriptional regulation (indirect). PMID 9916987
- [this complex] increases the expression of BIRC3 by transcriptional regulation (indirect). PMID 9916987
- [this complex] increases the expression of CCL11 by transcriptional regulation (indirect). PMID 16604092
- [this complex] increases the expression of CCL2 by transcriptional regulation (indirect). PMID 20219869
- [this complex] up-regulates CCL2 by transcriptional regulation (indirect). PMID 20086235
- [this complex] increases the expression of CCL20 by transcriptional regulation. PMID 31561620, PMID 22319003
- [this complex] increases the expression of CCND1 by transcriptional regulation (indirect). PMID 10409765
- [this complex] increases the expression of CCR3 by transcriptional regulation (indirect). PMID 16604092
- [this complex] increases the expression of CD40 by transcriptional regulation (indirect). PMID 19164127
- [this complex] increases the expression of CD80 by transcriptional regulation (indirect). PMID 12860928
- [this complex] increases the expression of CD83 by transcriptional regulation (indirect). PMID 19164127
- [this complex] increases the expression of CD86 by transcriptional regulation (indirect). PMID 19164127
- [this complex] increases the expression of CFI by transcriptional regulation (indirect). PMID 10630630
- [this complex] increases the expression of CXCL8 by transcriptional regulation (indirect). PMID 19185596
- [this complex] increases the expression of EBNA1 (Epstein-Barr nuclear antigen 1, Human herpesvirus 4 strain B95-8) by transcriptional regulation. PMID 29659505
- [this complex] increases the expression of F3 by transcriptional regulation (indirect). PMID 12744731
- [this complex] increases the expression of FTH1 by transcriptional regulation (indirect). PMID 19258503
- [this complex] increases the expression of GADD45B by transcriptional regulation (indirect). PMID 11713530
- [this complex] increases the expression of GAP43 by transcriptional regulation. PMID 26865625
- [this complex] up-regulates the quantity of HES1 by transcriptional regulation (indirect). PMID 24300895
- [this complex] increases the expression of HSD11B2 by transcriptional regulation (indirect). PMID 15659537
- [this complex] increases the expression of HYAL1 by transcriptional regulation (indirect). PMID 18718911
- [this complex] increases the expression of IL1B by transcriptional regulation (indirect). PMID 20219869
- [this complex] up-regulates the quantity of IL1B by transcriptional regulation. PMID 8021507
- [this complex] increases the expression of IL1RN by transcriptional regulation (indirect). PMID 20032313
- [this complex] increases the expression of IL4 by transcriptional regulation (indirect). PMID 15048722
- [this complex] increases the expression of IL6 by transcriptional regulation (indirect). PMID 20219869
- [this complex] up-regulates IL6 by transcriptional regulation (indirect). PMID 20086235
- [this complex] increases the expression of Interferon-type-I (protein family) by transcriptional regulation (indirect). PMID 20610653
- [this complex] increases the expression of KLK3 by transcriptional regulation. PMID 11909978
- [this complex] increases the expression of LCN2 by transcriptional regulation (indirect). PMID 15536164
- [this complex] increases the expression of MDM2 by transcriptional regulation (indirect). PMID 20921405
- [this complex] increases the expression of MMP13 by transcriptional regulation (indirect). PMID 12734180
- [this complex] increases the expression of MMP9 by transcriptional regulation (indirect). PMID 15536164
- [this complex] increases the expression of NLRP3 inflammasome (complex) by transcriptional regulation (indirect). PMID 28531279
- [this complex] increases the expression of NOS2 by transcriptional regulation (indirect). PMID 20219869
- [this complex] up-regulates NOS2 by transcriptional regulation (indirect). PMID 20219869
- [this complex] increases the expression of S100A6 by transcriptional regulation (indirect). PMID 12859951
- [this complex] increases the expression of SERPINA3 by transcriptional regulation (indirect). PMID 11027208
- [this complex] increases the expression of SLC25A27 by transcriptional regulation. PMID 20385226
- [this complex] increases the expression of SOCS3 by transcriptional regulation. PMID 19643666
- [this complex] increases the expression of SOD2 by transcriptional regulation (indirect). PMID 21357467
- [this complex] increases the expression of TNF by transcriptional regulation (indirect). PMID 20219869
- [this complex] up-regulates the quantity of miR-155 (microRNA) by transcriptional regulation (indirect). PMID 26055960
- [this complex] increases the expression of miR-155 (microRNA) by transcriptional regulation (indirect). PMID 18619954
- [this complex] represses the expression of BHMT by transcriptional regulation (indirect). PMID 16953798
- [this complex] represses the expression of EGR1 by transcriptional regulation (indirect). PMID 21983014
- [this complex] represses the expression of EPCAM by transcriptional regulation (indirect). PMID 11505407
- [this complex] represses the expression of LTC4S by transcriptional regulation (indirect). PMID 12574384
- [this complex] represses the expression of THBD by transcriptional regulation (indirect). PMID 15677570

Regulator: NfKb-p65/p50
Identifier: SIGNOR-C13
Members: NFKB1, RELA